MNXR157823: Metabolism (Formation/Degradation) of GluLeu

Reaction: L-leucine (MNXM1106761) + L-glutamate (MNXM741173) = Glutamyl-Leucine (MNXM744717) + H2O (WATER)
Mass and charge balanced.
Compounds:
- L-leucine (MNXM1106761; chebi:57427), C6H13NO2, charge 0, SMILES CC(C)C[C@H]([NH3+])C(=O)[O-]
- L-glutamate (MNXM741173; chebi:29985), C5H8NO4, charge -1, SMILES [NH3+][C@@H](CCC(=O)[O-])C(=O)[O-]
- Glutamyl-Leucine (MNXM744717; biggM:gluleu), C11H19N2O5, charge -1, SMILES CC(C)C[C@H](NC(=O)[C@H](N)CCC(=O)[O-])C(=O)O
- H2O (WATER; mnx:WATER), H2O, charge 0, SMILES [H]O[H]

The same reaction in each source database:
- BiGG GLULEUr (Metabolism (Formation/Degradation) of GluLeu): L-Glutamate + L-Leucine = H2O H2O + Glutamyl-Leucine
- VMH GLULEUr: Water + Glutamyl-Leucine => L-glutamate + L-leucine
